Relations of Homo sapiens WDR47 in Comparative Toxicogenomics Database, through Pathway Commons
This database curates links between chemicals and genes. Its gene-to-gene pairs are inferred by rule, often only because both genes are linked to the same chemical, so the cited papers may not show a direct effect.

WDR47 has its expression controlled by NOG [PMID 27188386]; PPARA [PMID 19710929].
WDR47 is affected by 2,3,7,8-tetrachlorodibenzodioxine [PMID 21632981]; 5-azacytidine [PMID 19194470]; Arsenic [PMID 25304211]; FR900359 [PMID 37730182]; Licochalcone B [PMID 33647349]; Resveratrol [PMID 23557933]; acrolein [PMID 32699268]; aflatoxin B1 [PMID 20106945, 27153756, 30157460]; alpha-pinene [PMID 32699268]; benzo[a]pyrene [PMID 22316170, 27901495, 30157460]; bis(2-ethylhexyl) phthalate [PMID 31163220]; bisphenol A [PMID 25181051, 29275510, 31601247]; cobalt dichloride [PMID 19376846]; copper(II) sulfate [PMID 19549813]; cyclosporin A [PMID 20106945, 25562108, 27989131]; dorsomorphin [PMID 27188386]; doxorubicin [PMID 29803840]; ethyl methanesulfonate [PMID 23649840]; formaldehyde [PMID 23649840]; fulvestrant [PMID 31601247]; methyl methanesulfonate [PMID 23649840]; methylisothiazolinone [PMID 31629900]; ozone [PMID 32699268]; paracetamol [PMID 21420995, 22230336, 26690555, 33387578]; pirinixic acid [PMID 19710929].
WDR47 is affected by quercetin [PMID 21632981]; trichostatin A [PMID 24935251, 28542535]; urethane [PMID 28818685]; valproic acid [PMID 23179753, 24935251, 25979313, 26272509, 27188386, 29154799]; volatile organic compound [PMID 32699268]; vorinostat [PMID 22083351]; zebularine [PMID 19194470].